OR8J3 (olfactory receptor, family 8, subfamily J, member 3)
Signalling relations curated in SPIKE. Organism: Homo sapiens.

- Member of: Olfactory receptors-F8 (family)